Maob (MGI:MGI:96916)
GO-CAM causal activity model. Organism: Mus musculus.

Other statements:
- Maob (located in mitochondrial inner membrane) [high throughput direct assay: PMID 12865426]
- Maob (located in mitochondrion) [high throughput direct assay: PMID 18614015]